Organism: Homo sapiens
Source: scConnect, family

Members (7):
ACVR1, ACVR1B, ACVR1C, ACVRL1, BMPR1A, BMPR1B, TGFBR1

Category: Type I receptor serine/threonine kinases